wnt2 (ZFIN:ZDB-GENE-980526-416)
Organism: Danio rerio
Type: Gene Ontology causal activity model

Annotated activities:
- wnt2 acts causally upstream of or within hepatocyte proliferation [mutant phenotype: PMID 21771809]
- wnt2 acts causally upstream of or within liver development [mutant phenotype: PMID 21771809]
- wnt2 acts causally upstream of or within swim bladder development [genetic interaction: PMID 21771809]